Reaction: 4-Hydroxylaminobenzoate + H2O <=> 3,4-Dihydroxybenzoate + Ammonia
KEGG reaction R13558

Equation:
4-Hydroxylaminobenzoate + H2O <=> 3,4-Dihydroxybenzoate + Ammonia

Compounds:
H2O (C00001, H2O)
Ammonia (C00014, NH3)
3,4-Dihydroxybenzoate (C00230, C7H6O4)
4-Hydroxylaminobenzoate (C23074, C7H7NO3)

Substrate-product pairs:
3,4-Dihydroxybenzoate / 4-Hydroxylaminobenzoate (RC03602)

Pathways:
Aminobenzoate degradation (map00627)
Microbial metabolism in diverse environments (map01120)

Enzymes:
(EC 4.3.3.-)

Orthologs:
4-hydroxylaminobenzoate lyase (phnB, K28520)

Comment:
4-hydroxylaminobenzoate lyase

References:
Cheng M et al. The low-nanomolar 4-nitrobenzoate-responsive repressor PnbX negatively regulates the actinomycete-derived 4-nitrobenzoate-degrading pnb locus. Environ Microbiol 23:7028-7041 (2021) PMID:34554625
